(5S)-hydroxy-(6E,8Z)-octadecadienoate + reduced [NADH--hemoprotein reductase] + O2 = (5S,18)-dihydroxy-(6E,8Z)-octadecadienoate + oxidized [NADH--hemoprotein reductase] + H2O + H(+)
Rhea reaction RHEA:75827

Left side:
- (5S)-hydroxy-(6E,8Z)-octadecadienoate [(5S)-HODE(1−)]: CHEBI:194458; formula C18H31O3, charge -1; SMILES CCCCCCCCC/C=C\C=C\[C@@H](O)CCCC(=O)[O-]
- reduced [NADH--hemoprotein reductase]: GENERIC:14893; reactive part FADH2 (CHEBI:58307)
- O2 [dioxygen]: CHEBI:15379; formula O2, charge 0; SMILES O=O
Right side:
- (5S,18)-dihydroxy-(6E,8Z)-octadecadienoate [(5S,18)-diHODE(1−)]: CHEBI:194459; formula C18H31O4, charge -1; SMILES O=C([O-])CCC[C@H](O)/C=C/C=C\CCCCCCCCCO
- oxidized [NADH--hemoprotein reductase]: GENERIC:14894; reactive part FAD (CHEBI:57692)
- H2O [water]: CHEBI:15377; formula H2O, charge 0; SMILES O
- H(+) [hydron]: CHEBI:15378; formula H, charge 1; SMILES [H+]
Reaction SMILES (left to right): CCCCCCCCC/C=C\C=C\[C@@H](O)CCCC(=O)[O-].CC1=CC2=C(C=C1C)N(C[C@H](O)[C@H](O)[C@H](O)COP(=O)([O-])OP(=O)([O-])OC[C@H]1O[C@@H](N3C=NC4=C3N=CN=C4N)[C@H](O)[C@@H]1O)C1=C(N2)C(=O)NC(=O)N1.O=O>>O=C([O-])CCC[C@H](O)/C=C/C=C\CCCCCCCCCO.CC1=CC2=C(C=C1C)N(C[C@H](O)[C@H](O)[C@H](O)COP(=O)([O-])OP(=O)([O-])OC[C@H]1O[C@@H](N3C=NC4=C3N=CN=C4N)[C@H](O)[C@@H]1O)C1=NC(=O)[N-]C(=O)C1=N2.[H]O[H].[H+]
Status: approved, chemically balanced.

Literature: PMID:18287092
